U3 small nucleolar ribonucleoprotein protein IMP3
KEGG ortholog K14560
Symbol: IMP3

Pathways:
Ribosome biogenesis in eukaryotes (map03008)

Functional classification:
KEGG Orthology (KO) > Brite Hierarchies > Protein families: genetic information processing > Ribosome biogenesis
Ribosome biogenesis > Eukaryotic type > 90S particles > U3 small nucleolar RNA-associated proteins

Genes in model organisms:
Homo sapiens (human): IMP3
Mus musculus (house mouse): Imp3
Drosophila melanogaster (fruit fly): CG4866
Caenorhabditis elegans (nematode): C48B6.2
Saccharomyces cerevisiae (budding yeast): IMP3
Arabidopsis thaliana (thale cress): AT5G15750
Rattus norvegicus (rat): Imp3
Danio rerio (zebrafish): imp3
Schizosaccharomyces pombe (fission yeast): imp3
Oryza sativa japonica (Japanese rice): 4337293

References:
Granneman S et al. The human Imp3 and Imp4 proteins form a ternary complex with hMpp10, which only interacts with the U3 snoRNA in 60-80S ribonucleoprotein complexes. Nucleic Acids Res 31:1877-87 (2003) doi:10.1093/nar/gkg300
